# 8-oxo-dGDP phosphohydrolase
KEGG reaction R09877

Equation
8-Oxo-dGDP + H2O <=> 8-Oxo-dGMP + Orthophosphate

Compounds
- H2O (C00001, H2O)
- Orthophosphate (C00009, H3PO4)
- 8-Oxo-dGMP (C19968, C10H14N5O8P)
- 8-Oxo-dGDP (C20176, C10H15N5O11P2)

Substrate-product pairs
- 8-Oxo-dGMP / 8-Oxo-dGDP (RC00002)

Enzymes
- 8-oxo-dGDP phosphatase (EC 3.6.1.58)

Cross-references
- RHEA: 32066
